MNXR148879: R04649

Reaction: CMP (MNXM1103302) + a ganglioside GD1b (d18:1(4E)) (MNXM1103866) = CMP-N-acetyl-beta-neuraminate (MNXM1103953) + GM1 (MNXM727104)
Not balanced or not checked.
EC numbers: 2.4.99.8 (Transferred entry: 2.4.3.8)

The same reaction in each source database:
- ModelSEED rxn06759 (R04649): CMP-N-acetylneuraminate + GM1 = CMP + H+ + GD1b
